Reaction: GMP:diphosphate 5-phospho-alpha-D-ribosyltransferase
KEGG reaction R01229

Equation
GMP + Diphosphate <=> Guanine + 5-Phospho-alpha-D-ribose 1-diphosphate

Compounds
- Diphosphate (C00013, H4P2O7)
- 5-Phospho-alpha-D-ribose 1-diphosphate (C00119, C5H13O14P3)
- GMP (C00144, C10H14N5O8P)
- Guanine (C00242, C5H5N5O)

Substrate-product pairs
- GMP / Guanine (RC00063)

Pathways
- Purine metabolism (map00230)
- Metabolic pathways (map01100)
- Nucleotide metabolism (map01232)

Enzymes
- xanthine phosphoribosyltransferase (EC 2.4.2.22)
- hypoxanthine phosphoribosyltransferase (EC 2.4.2.8)

Orthologs
- hypoxanthine phosphoribosyltransferase (hprT, hpt, K00760): human HPRT1; Arabidopsis HGPT; E. coli hpt
- xanthine phosphoribosyltransferase (gpt, K00769): E. coli gpt
- xanthine phosphoribosyltransferase (xpt, K03816)
- bifunctional protein TilS/HprT (tilS-hprT, K15780)
- hypoxanthine phosphoribosyltransferase (HPT1, K19836): budding yeast HPT1

Cross-references
- RHEA: 25427
